Cobalt chloride hexahydrate (cpd30717) in ModelSEED biochemistry

Synonyms: CoCl2-6H2O; cobalt (II) chloride hexahydrate; cobalt chloride hydrate; cobalt dichloride hexahydrate; cobalt(II) chloride hexahydrate

MetaCyc CPD-22904

Formed in:
- Cobalt chloride hexahydrate [inside] <=> Cobalt chloride hexahydrate [outside] (rxn39213)